Glycosaminoglycan metabolism

Organism: Homo sapiens
Source: Reactome R-HSA-1630316; GO: glycosaminoglycan metabolic process (GO:0030203)

Glycosaminoglycans (GAGs) are long, unbranched polysaccharides containing a repeating disaccharide unit composed of a hexosamine (either N-acetylgalactosamine (GalNAc) or N-acetylglucosamine (GlcNAc)) and a uronic acid (glucuronate or iduronate). They can be heavily sulfated. All GAGs (except hyaluronan) are bound to proteoglycans (PG) via the tetrasaccharide linker -GlcA-Gal-Gal-Xyl- on O-serine residues of the core protein. Hyaluronan and GAG-PGs are located primarily in the extracellular matrix (ECM) and on cell membranes, acting as a lubricating fluid for joints and as part of signalling processes. They have structural roles in connective tissue, cartilage, bone and blood vessels (Esko et al. 2009). GAG-PGs are degraded in the lysosome as part of their natural turnover. Defects in the lysosomal enzymes responsible for the metabolism of membrane-associated GAG-PGs lead to lysosomal storage diseases called mucopolysaccharidoses (MPS). MPSs are characterised by the accumulation of GAGs in lysosomes resulting in chronic, progressively debilitating disorders that in many instances lead to severe psychomotor retardation and premature death (Cantz & Gehler 1976, Clarke 2008).It is unclear but probable that GAG chains are cleaved off PGs, leaving the tetrasaccharide linker on the protein, which then is degraded by β-glucuronidase, two β-galactosidases, and a β-xylosidase. The biosynthesis and breakdown of the main GAG chains (hyaluronate, keratan sulfate, chondroitin sulfate, dermatan sulfate and heparan sulfate) is described here.
References, PMID: 820626, 18201392

Part of: Carbohydrate metabolism
Contains the pathways:
- Hyaluronan metabolism
- Glycosaminoglycan-protein linkage region biosynthesis
- Heparan sulfate/heparin (HS-GAG) metabolism
- Chondroitin sulfate/dermatan sulfate metabolism
- Transport and metabolism of PAPS
- Keratan sulfate/keratin metabolism

Members (sub-pathways included) (135): ABCC5, ACAN, AGRN, ARSB, B3GALT6, B3GAT1, B3GAT2, B3GAT3, B3GNT2, B3GNT3, B3GNT4, B3GNT7, B4GALT1, B4GALT2, B4GALT3, B4GALT4, B4GALT5, B4GALT6, B4GALT7, B4GAT1, BCAN, BGN, CD44, CEMIP, CHP1, CHPF, CHPF2, CHST1, CHST11, CHST12, CHST13, CHST14, CHST15, CHST2, CHST3, CHST5, CHST6, CHST7, CHST9, CHSY1, CHSY3, CSGALNACT1, CSGALNACT2, CSPG4, CSPG5, CTSL, DCN, DSE, DSEL, EXT1, EXT2, EXTL2, EXTL3, FAM20B, FMOD, GALNS, GLB1, GLB1L, GLB1L2, GLB1L3, GLCE, GNS, GPC1, GPC2, GPC3, GPC4, GPC5, GPC6, GUSB, HAS1, HAS2, HAS3, HEXA, HEXB, HMMR, HPSE, HPSE2, HS2ST1, HS3ST1, HS3ST2, HS3ST3A1, HS3ST3B1, HS3ST4, HS3ST5, HS3ST6, HS6ST1, HS6ST2, HS6ST3, HSPG2, HYAL1, HYAL2, HYAL3, HYAL4, IDS, IDUA, KERA, LUM, LYVE1, NAGLU, NCAN, NDST1, NDST2, NDST3, NDST4, OGN, OMD, PAPSS1, PAPSS2, PRELP, PXYLP1, SDC1, SDC2, SDC3, SDC4, SGSH, SLC17A5, SLC26A1, SLC26A11, SLC26A2, SLC35B2, SLC35B3, SLC35D2, SLC9A1, SPAM1, ST3GAL1, ST3GAL2, ST3GAL3, ST3GAL4, ST3GAL6, STAB2, UST, UXS1, VCAN, XYLT1, XYLT2